Olfr1140 (MGI:MGI:3030974)
Organism: Mus musculus
Type: Gene Ontology causal activity model

Annotated activities:
- Or5w16 acts causally upstream of or within G protein-coupled receptor signaling pathway [sequence alignment: PMID 14611657]
- Or5w16 acts causally upstream of or within sensory perception of smell [sequence alignment: PMID 14611657]
- Or5w16 has olfactory receptor activity [sequence alignment: PMID 14611657]
Other statements:
- Or5w16 (located in membrane) [sequence alignment: PMID 14611657]